# Seborrhea-like dermatitis with psoriasiform element
KEGG disease H00795
Category: Immune system disease; Skin disease

Seborrhea-like dermatosis with psoriasiform elements is a chronic dermatosis characterized by common dandruffs and eczematous or psoriasiform plaques. Enhanced keratinocyte proliferation and dermal infiltration of inflammatory cells are observed in the disease. Mutations in ZNF750, which encodes a putative C2H2 zinc finger protein, have been reported.

[Genes]
* ZNF750 (zinc finger protein 750)

[Classification]
* Human diseases in ICD-11 classification > 14 Diseases of the skin > Inflammatory dermatoses > Dermatitis and eczema > EA81  Seborrhoeic dermatitis and related conditions

[Cross-references]
* ICD-11: EA81
* MeSH: C565217
* OMIM: 610227

[References]
* Birnbaum RY et al. Seborrhea-like dermatitis with psoriasiform elements caused by a mutation in ZNF750, encoding a putative C2H2 zinc finger protein. Nat Genet 38:749-51 (2006) doi:10.1038/ng1813
